Organism: Canis lupus familiaris
Source: CORUM
Cell line: MDCK cells, epithelium
Purification: pull down
Reference: PMID 15331416

Subunits (4):
- TJP1 (tight junction protein 1): Tight junction protein ZO-1
- CTNND1 (catenin delta 1): Catenin delta 1
- NPHS1 (NPHS1 adhesion molecule, nephrin): NPHS1, nephrin
- CD2AP (CD2 associated protein): CD2 associated protein

Complex: CD2AP-CTNND1-NPHS1-TJP1 complex
Synonyms: Nephrin-cadherin complex
Functions: single organismal cell-cell adhesion; cell-cell junction
